Pathway figure: IFNA2: The prototypic human alpha interferon
Paper: IFNA2: The prototypic human alpha interferon. Franciane Paul, et al. Gene. ;567(2):132-137. PMC5629289, F2
Possible Homo sapiens genes, matched automatically to the figure's text: TYK2, STAT2, JAK1, STAT1, IRF9

Caption: Type I-IFN/IFNAR2/IFNAR1 ternary complex induces transphosphorylation of receptor associated JAK kinases which in turn phosphorylate specific tyrosine residues on IFNAR1 and IFNAR2. These phosphorylated tyrosine residues are docking sites for signal transducers and activators of transcription (STAT) which are then recruited to the receptor complex and phosporylated (pSTAT) on specific tyrosine residue. pSTAT2 and pSTAT1 heterodimerize to form together with IRF9 the ISGF3 complex which translocates into the nucleus and binds to IFN stimulated responsive elements (ISRE) in the regulatory region of IFN-stimulated genes (ISG)
